Protein complexes predicted from mass spectrometry experiments, hu.MAP 3.0, confidence level 5 of 6 (1 is the highest)
Organism: Homo sapiens

Complex 10112.1: TSPAN1, CD53, LRTM2, ALG14
Complex 10113.1: PXDNL, FSD2, EHHADH, KCTD11, KCTD6
Complex 10114.1: CASC3, CSDE1, CHRM4, PABPC4L, GSPT1, RBMS1, IREB2, ETF1, NCBP1, MKRN3, PABPC1L, APOBEC3F, GSPT2, PUM2, LARP4B, PABPC5, PAIP2, MKRN2, PAIP1, ZCCHC3, MKRN1, PAIP2B
Complex 10115.1: NARS1, LETM1, CYB5R3, APEX1, FEN1, RECQL, IDH2, AARS1, YARS1, FKBP3, PIN1, CTNNBL1, VRK1, RBM12
Complex 10116.1: GFPT1, ZMYM1, SALL3, SALL1, RLIM, SALL2
Complex 10117.1: PABPN1L, GADD45B, BTG1, BTG2, CNOT7
Complex 10118.1: SMARCA1, SHPRH, RBBP7, PWWP2B, CCDC71
Complex 10119.1: FAM76B, CCDC34, THAP2
Complex 10120.1: NKX2-5, ARHGAP27, ARHGAP12, ASAP3, SHANK3, ASAP1, PRR12
Complex 10121.1: ADK, ETFBKMT, SIRT5
Complex 10122.1: COCH, SCARA3, VIT, SDCCAG8, PHF21B
Complex 10123.1: GMDS, TNKS, CGREF1, TNKS2
Complex 10124.1: SLC16A13, OPRPN, SLC5A4
Complex 10125.1: PCMT1, TLR1, ALDH16A1, TLR6, DERA
Complex 10126.1: RGPD3, ETV3, ERF, PPARD, RGL3, Q6GMV1, N4BP2L2
Complex 10127.1: MFSD11, PGM3, COX20
Complex 10128.1: PLA2G6, FAM181A, GPHN
Complex 10129.1: GPAT2, AKAP1, MAEL
Complex 10130.1: GMFG, MSH2, GMFB, VAT1
Complex 10131.1: EYA2, SIX1, ERCC6L, CCDC85A, EYA1, EYA3, SIX2
Complex 10132.1: MAOA, PNOC, WDFY2, MIEF1
Complex 10133.1: DNPH1, FOS, JUN, ATF2, FOSL1, FOSL2, JUNB, JUND, ATF7, ATF3, ETV5, ETV1, UBE2E1, FOSB, CREB5, DET1, STK40, COP1, TRIB2, ROBO3, TRIB1
Complex 10134.1: ZNF28, ZNF7, MAPK4, MAPK6, ZNF468, ASTL, MAPKAPK5
Complex 10135.1: SWI5, PLA2G4E, SFR1, ALOXE3, THAP10
Complex 10136.1: DDAH1, STING1, NDFIP2
Complex 10137.1: SLC35D3, ZNF418, GPCPD1
Complex 10138.1: STK25, CLIC3, TAOK1, PROSER2, PGCKA1, SLC25A43, PDCD10, STK26, CAB39, STK24
Complex 10139.1: GTPBP1, SNIP1, DUSP19, WSB2
Complex 10140.1: STC2, KLK1, ATP5MJ, ELSPBP1, HIGD2A, CHRD
Complex 10141.1: WWP2, TMEM255A, RC3H1, USP6NL
Complex 10142.1: PTPDC1, ARL2, ARL3, CFAP36, ARL2BP
Complex 10143.1: WRN, DUSP6, VASH2, ERI1, NEIL1
Complex 10144.1: COL4A2, COL4A4, FOXA1, PLOD1, COL14A1, COL4A6
Complex 10145.1: HSD11B1, HYAL1, SURF1, NMNAT2
Complex 10146.1: LRRC61, PLEKHA1, DNAJC27
Complex 10147.1: B3GALT2, PCDH7, IGF2R, PPT1, ABCE1, DSC2, NEU1, LGMN
Complex 10148.1: CCDC85C, DEMA1, PPP1R11, PPP1R37, ZFYVE9, PPP1CC, PPP1R2, PPP1CA, PPP1CB, RASSF7, PPP1R8, TP53BP2, PPP1R7, CCDC85B, RASIP1, PPP1R18, CNST, ZFYVE16, LMTK2, RASSF8, KIF18A, PPP1R13L, CSRNP3, PPP1R13B, FRMD6, CSRNP1, C12orf57, CSRNP2, SH2D4A, TANC2, GABBR1, PLCL2, SHOC2
Complex 10149.1: ALDH1A1, TCN1, TMEM176B, BPIFB2, ITLN2, OPRPN
Complex 10150.1: CHCHD2P9, ZNF593, TNFRSF13B, RNASEH1, CLEC3A, SCAF4, HOXA9, GNAL, TNP2, C1QBP, LBR, ZNF638, RBM26, RNF220, BNC2, BHLHA15, RBM23, ZSWIM9, CCDC71L, ZNF579, CACTIN, CHCHD10, DHX38, ZNF524, MBD6, ZFP91, BAG1, LSM14B, YY1AP1, SP140L, TRPM3, GPATCH2L, RBM27, SS18L2, MAGED2, FAF1, POLDIP2, CHCHD2
Complex 10151.1: HPN, KLRC3, IFNLR1, TMEM18
